Possible Homo sapiens genes, matched automatically to the figure's text: TLR2, TLR1, TLR6, TLR4, MYD88, STAT2, STAT1, IRF9, TLR9, NOD2

Caption: Overview of the induction of an innate immune response to Ad-based vectors. (A) General adenoviral infection pathway and typical pattern recognition receptors (PRRs) contribute to the induction of pro-inflammatory cytokines after infection of Ad-based vectors. After binding on the cell surface receptor (e.g., Coxsackievirus-adenovirus receptor), a clathrin-coated vehicle containing the Ad particle is formed, and clathrin-mediated endocytosis occurs. Naked capsid released from endosome interacts with microtubules and dynein motors. Capsid docks at nuclear pore and passes viral DNA (vector DNA) through nuclear pores; (B) Amplification of innate cytokine induction through IL-1 receptor and/or IFNα receptor. Cytokines (IL-1, type I IFN) induced through PRRs bind to their receptors and amplify the induction of multiple cytokines and other anti-viral molecules.
Paper: Feasibility of Applying Helper-Dependent Adenoviral Vectors for Cancer Immunotherapy. Lisa M. Farzad, et al. Biomedicines. 2014 Mar;2(1):110-131. PMC5423480, F3
Pathway figure: Induction of an innate immune response to Ad-based vectors
